13-Hydroxylupinine (cpd01704) in ModelSEED biochemistry

formula C15H25N2O2, charge 1, mass 264.0; SMILES O=C1CCCC2C3CC(CN12)C1C[C@H](O)CC[NH+]1C3; InChIKey JVYKIBAJVKEZSQ-XHLRWWMNSA-O

Synonyms: (+)-13alpha-Hydroxylupanine; 13-Hydroxylupanine; 13-hydroxylupanine

KEGG C02621; MetaCyc 13-HYDROXYLUPININE

Formed in:
- Lupanine => 13-Hydroxylupinine (rxn15920)
Consumed in:
- 13-Hydroxylupinine + Tiglyl-CoA <=> CoA + (+)-13alpha-Tigloyloxylupanine (rxn02935, EC 2.3.1.93)
- 13-Hydroxylupinine + Tiglyl-CoA <=> CoA + 13-[(E)-2-methylcrotonoyl]oxylupanine (rxn25076, EC 2.3.1.93)